Organism: Homo sapiens

Components:
ATG12 (Ubiquitin-like protein ATG12, UniProt O94817)
ATG16L2 (Protein Atg16l2, UniProt Q8NAA4)
ATG5 (Autophagy protein 5, UniProt Q9H1Y0)

Disease: Associated Multiple sclerosis (MONDO:0005301) is an autoimmune disease of the central nervous system (CNS) that is characterized by inflammation and demyelination. Decreased levels of ATG16L2 was observed in MS patients compared with control.
Reactome: R-HSA-5679262
hu.MAP: huMAP3_04382.1
Evidence: biological system reconstruction evidence based on orthology evidence used in manual assertion (ECO:0005544)
References: PMID 12665549, PMID 24553140

Complex: ATG12-ATG5-ATG16L2 complex
Complex Portal accession: CPX-354
Also called: APG12-APG5-APG16L complex; ATG12 conjugation system; ATG16L2 complex; ATG12-5-16L2 complex

No known role is ascribed to this complex. Unlike the closely related ATG12-ATG5-ATG16L1 complex (CPX-200), it does not appear to be required for autophagy. Assumed to act as an E3-like enzyme to recruit the E2-like protein ATG3, conjugated to LC3-I, to the endoplasmic reticulum-derived omegasome. ATG3 binds to and is activated by ATG12, facilitating conjugation of the LC3 to phosphatidylethanolamine, thus converting LC3-I to LC3-II. Therefore, the site of ATG12-ATG5-ATG16L2 complex recruitment determines the site of LC3-II formation.

Properties: ATG12 is constitutively conjugated to ATG5, via a glycyl-lysine isopeptide. Formation of the complex is mediated by ATG16L2 homo-oligomerization. A coiled-coil present in the middle region of ATG16L1 and missing in ATG16L2 may be responsible for autophagic function. Atg16L2 forms an approximately 800-kDa complex with Atg5 and Atg12, sedimentation studies suggest a 1:1 stoichiometry for ATG16L1 to ATG12-ATG5 which may be assumed to be conserved.

Gene Ontology: pre-autophagosomal structure membrane (GO:0034045); autophagosome assembly (GO:0000045); Atg12-Atg5-Atg16 complex (GO:0034274); macroautophagy (GO:0016236)